TLR8: pathway-derived functional interactions
Reactome functional interaction network. Organism: Homo sapiens.

- TLR8 is functionally linked, without direction, to [same complex, shared input] UNC93B1.